ULK1
Organism: Homo sapiens
Identifier: O75385
Protein name: Serine/threonine-protein kinase ULK1

Regulation collected from pathway and interaction resources:
MTOR (Serine/threonine-protein kinase mTOR) inhibits ULK1 [ACSN, ARN, HINT, HPRD, InnateDB, IntAct, KEGG, PhosphoSite, REACH, RLIMS-P, SIGNOR, SPIKE, Sparser, Wang, iPTMnet, phosphoELM; PMID 11274345, 12150925, 12408816, 15755954, 17680028, 18000759, 19151919, 19225151, 19446321, 19568798, 19706736, 19864431, 21157483, 23524951, 25686248, 35904415, 21383122, 30093610, 32134989, 21258367, 21841070, 22770472, 22935535, 23136410, 24119841, 24343269, 24358342, 24389528, 24998849, 25026281, 25679763, 25759175, 26118643, 26417067, 26447757, 26589724, 26734992, 26750638, 26844203, 26869683, 26887051, 26906453, 27015562, 27246695, 27259258, 27314664, 27325266, 27334615, 27387347, 27541856, 27617292, 27629080, 27681874, 27731364, 27768524, 27935582, 28146421, 28366635, 28389629, 28464882, 28518135, 28674405, 28706950, 28778992, 28860574, 28987875, 29057166, 29066806, 29381763, 29507183, 29540819, 29631635, 29686608, 29722336, 29752434, 29787772, 29849901, 30127742, 30174616, 30311561, 30316042, 30327467, 30349462, 30571927, 30724690, 30729040, 30961637, 31409756, 31438969, 31451213, 31554253, 31691510, 31752345, 31797978, 31835918, 31877367, 31983731, 32093570, 32108411, 32296308, 32326050, 32411003, 32656262, 32681102, 32780724, 32792864, 33020404, 33066678, 33324654, 33717651, 33742137, 33966040, 34238932, 19690328, 21460634, 10995454, 17595159]
ATG13 (Autophagy-related protein 13) activates ULK1 [AlzPathway, BioGRID, HINT, InnateDB, IntAct, Lit-BM-17, SPIKE, Wang; PMID 15197469, 27203176, 19225151, 19287211, 19597335, 20562859, 21460630, 21460634, 23524951, 25126726, 25686248, 25909887, 32707033, 33422265, 33450483, 35271311, 19211835, 23392225, 26018823, 19258318]
RPTOR (Regulatory-associated protein of mTOR) acts on ULK1 [ACSN, HINT, Sparser; PMID 11274345, 12150925, 12408816, 15755954, 17680028, 18000759, 19151919, 19225151, 19446321, 19568798, 19706736, 19864431, 21157483, 21460630, 25686248, 24119841]
PRKAA1 (5'-AMP-activated protein kinase catalytic subunit alpha-1) activates ULK1 [HINT, HPRD, PhosphoSite, RLIMS-P, SIGNOR, Sparser, iPTMnet, phosphoELM; PMID 20562859, 21072212, 21460634, 25686248, 24820971, 28389629, 32978258, 34224814, 34421918, 34654847, 34759263, 25980607, 27325266, 28295473, 32168879]
MLST8 (Target of rapamycin complex subunit LST8) acts on ULK1 [ACSN, Sparser; PMID 11274345, 12150925, 12408816, 15755954, 17680028, 18000759, 19151919, 19225151, 19446321, 19568798, 19706736, 19864431, 21157483, 24119841]
RB1CC1 (RB1-inducible coiled-coil protein 1) activates ULK1 [HINT, InnateDB, IntAct, Lit-BM-17, REACH, SPIKE; PMID 19225151, 20562859, 23524951, 25686248, 32707033, 33422265, 35271311, 19211835, 23392225, 28098577, 18443221, 18981720, 19258318]
ULK1 (Serine/threonine-protein kinase ULK1) acts on ULK1 [HINT, InnateDB, SPIKE, iPTMnet; PMID 19225151, 20562859, 23524951, 25551253, 30782972, 38232465, 18936157]
GABARAPL1 (Gamma-aminobutyric acid receptor-associated protein-like 1) acts on ULK1 [ELM, HINT, IntAct, REACH; PMID 31053714, 20562859, 28253953, 28915569]
PRKAA1+PRKAA2+PRKAB1+PRKAB2+PRKAG1+PRKAG2+PRKAG3 complex activates ULK1 [SIGNOR, SPIKE; PMID 19584320, 21205641, 21460634, 21258367]
PRKAA2 (5'-AMP-activated protein kinase catalytic subunit alpha-2) activates ULK1 [HINT, SIGNOR, iPTMnet; PMID 20562859, 21072212, 19584320, 21205641]
PRKAG1 (5'-AMP-activated protein kinase subunit gamma-1) acts on ULK1 [ARN, HINT; PMID 20562859, 21383122, 21072212, 25686248]
NEDD4L (E3 ubiquitin-protein ligase NEDD4-like) inhibits ULK1 [BioGRID, SIGNOR; PMID 31959741, 35607322, 27932573]
PRKAB1 (5'-AMP-activated protein kinase subunit beta-1) activates ULK1 [HINT, IntAct, SIGNOR; PMID 21072212, 25686248, 21460634]
PRKCA (Protein kinase C alpha type) inhibits ULK1 [REACH, SIGNOR, Sparser; PMID 30154410, 30230261, 35931119]
SMCR8 (Guanine nucleotide exchange protein SMCR8) inhibits ULK1 [HINT, SIGNOR; PMID 27103069, 30669939, 28195531]
HTT (Huntingtin) acts on ULK1 [IntAct, REACH; PMID 25686248, 24449471]
PBK (Lymphokine-activated killer T-cell-originated protein kinase) inhibits ULK1 [PhosphoSite, REACH, SIGNOR; PMID 31378785, 32033142]
PRKAG2 (5'-AMP-activated protein kinase subunit gamma-2) acts on ULK1 [SIGNOR; PMID 19584320, 21205641]
RAB1A (Ras-related protein Rab-1A) activates ULK1 [BioGRID, SIGNOR; PMID 23716696, 27334615]
AKT1S1+DEPTOR+MLST8+MTOR+RPTOR complex inhibits ULK1 [SIGNOR; PMID 19690328]
ATF4 (Cyclic AMP-dependent transcription factor ATF-4) acts on ULK1 [ARN; PMID 23078367]
CUL3+RBX1+SKP1 complex inhibits ULK1 [SIGNOR; PMID 26687681]
E2F1 (Transcription factor E2F1) acts on ULK1 [ARN; PMID 18408756]
KAT5 (Histone acetyltransferase KAT5) activates ULK1 [ARN; PMID 22539723]
KLHL20 (Kelch-like protein 20) inhibits ULK1 [SIGNOR; PMID 26687681]
MUL1 (Mitochondrial ubiquitin ligase activator of NFKB 1) inhibits ULK1 [SIGNOR; PMID 26018823]
MYCBP2 (E3 ubiquitin-protein ligase MYCBP2) inhibits ULK1 [SIGNOR; PMID 31676756]
STK38L (Serine/threonine-protein kinase 38-like) inhibits ULK1 [SIGNOR; PMID 35670107]
TP53 (Cellular tumor antigen p53) acts on ULK1 [ARN; PMID 21475306]
TP63 (Tumor protein 63) acts on ULK1 [ARN; PMID 22356768]
TRAF6 (TNF receptor-associated factor 6) activates ULK1 [KEGG, SIGNOR; PMID 23524951]
TRIM27 (Zinc finger protein RFP) inhibits ULK1 [SIGNOR; PMID 35670107]
ZKSCAN3 (Zinc finger protein with KRAB and SCAN domains 3) acts on ULK1 [ARN; PMID 23434374]
Signalling regulators without a cited paper, each inhibits ULK1: PPP2CA, PRKACA [KEGG]
E2F1 (Transcription factor E2F1) induces transcription of ULK1 [GEREDB, TFactS, TRRUST, DoRothEA confidence A; PMID 18408756]
ESR1 (Estrogen receptor) regulates transcription of ULK1 [HTRIdb; PMID 18414489]
SMCR8 (Guanine nucleotide exchange protein SMCR8) represses transcription of ULK1 [SIGNOR; PMID 28195531]
hsa-miR-20;hsa-miR-20a targets the mRNA of ULK1 [ncRDeathDB; PMID 22781751, 25617127]
hsa-miR-20a-3p targets the mRNA of ULK1 [ncRDeathDB; PMID 22781751, 25617127]
hsa-miR-106a targets the mRNA of ULK1 [miRTarBase; PMID 27372519]
hsa-miR-106b targets the mRNA of ULK1 [ncRDeathDB; PMID 22781751]
hsa-miR-106b-3p targets the mRNA of ULK1 [ncRDeathDB; PMID 22781751]
hsa-miR-1262 targets the mRNA of ULK1 [miRTarBase; PMID 33442421]
hsa-miR-142-5p targets the mRNA of ULK1 [miRTarBase; PMID 33155080]
hsa-miR-17-3p;hsa-miR-17* targets the mRNA of ULK1 [ncRDeathDB; PMID 25617127]
hsa-miR-17-5p targets the mRNA of ULK1 [ncRDeathDB; PMID 25617127]
hsa-miR-186 targets the mRNA of ULK1 [ncRDeathDB; PMID 23622248]
hsa-miR-186-3p targets the mRNA of ULK1 [ncRDeathDB; PMID 23622248]
hsa-miR-19b-3p targets the mRNA of ULK1 [ncRDeathDB; PMID 25617127]
hsa-miR-20b* targets the mRNA of ULK1 [miRTarBase; PMID 32826852]
hsa-miR-25-3p targets the mRNA of ULK1 [ncRDeathDB; PMID 25026296]
hsa-miR-25-5p targets the mRNA of ULK1 [ncRDeathDB; PMID 25026296]
hsa-miR-26a-5p targets the mRNA of ULK1 [miRTarBase; PMID 31516391]
hsa-miR-320a-3p targets the mRNA of ULK1 [ncRDeathDB; PMID 23622248]
hsa-miR-335 targets the mRNA of ULK1 [ncRDeathDB; PMID 22135297]
hsa-miR-335* targets the mRNA of ULK1 [ncRDeathDB; PMID 22135297]
hsa-miR-423 targets the mRNA of ULK1 [ncRDeathDB; PMID 23622248]
hsa-miR-423-5p targets the mRNA of ULK1 [ncRDeathDB; PMID 23622248]
Phosphorylation at Ser317 by PRKAG2 [SIGNOR, Sparser; PMID 19584320, 21205641, 27325266, 28295473]; PRKAG1 [SIGNOR, Sparser; PMID 19584320, 21205641, 27325266, 28295473]; PRKAG3 [SIGNOR, Sparser; PMID 19584320, 21205641, 27325266, 28295473]; PRKAA1 [SIGNOR, Sparser; PMID 19584320, 21205641, 27325266, 28295473]; PRKAB1 [SIGNOR, Sparser; PMID 19584320, 21205641, 27325266, 28295473]; PRKAB2 [SIGNOR, Sparser; PMID 19584320, 21205641, 27325266, 28295473]; PRKAA2 [SIGNOR; PMID 19584320, 21205641]
Phosphorylation at Ser423 by PRKCA [REACH, SIGNOR, Sparser; PMID 30154410, 35931119]
Phosphorylation at Ser469 by PBK [PhosphoSite, REACH, SIGNOR; PMID 32033142, 31378785]
Phosphorylation at Ser495 by PBK [PhosphoSite, REACH, SIGNOR; PMID 32033142, 31378785]; STK38L [SIGNOR; PMID 35670107]
Phosphorylation at Ser533 by PBK [PhosphoSite, REACH, SIGNOR; PMID 32033142, 31378785]
Phosphorylation at Ser556 by PRKAG2 [PhosphoSite, RLIMS-P, SIGNOR, Sparser; PMID 19584320, 21205641, 25980607, 32168879]; PRKAG1 [PhosphoSite, RLIMS-P, SIGNOR, Sparser; PMID 19584320, 21205641, 25980607, 32168879]; PRKAG3 [PhosphoSite, RLIMS-P, SIGNOR, Sparser; PMID 19584320, 21205641, 25980607, 32168879]; PRKAA1 [PhosphoSite, RLIMS-P, SIGNOR, Sparser; PMID 19584320, 21205641, 25980607, 32168879]; PRKAB1 [PhosphoSite, RLIMS-P, SIGNOR, Sparser; PMID 19584320, 21205641, 25980607, 32168879]; PRKAB2 [PhosphoSite, RLIMS-P, SIGNOR, Sparser; PMID 19584320, 21205641, 25980607, 32168879]; PRKAA2 [SIGNOR; PMID 19584320, 21205641]
Ubiquitination at Lys569 by TRIM27 [SIGNOR; PMID 35670107]
Ubiquitination at Lys572 by TRIM27 [SIGNOR; PMID 35670107]
Phosphorylation at Ser638 by MTOR [HPRD, PhosphoSite, REACH, Sparser, phosphoELM; PMID 30093610, 31451213, 31554253]; PRKAA2 [HPRD, PhosphoSite, SIGNOR, phosphoELM; PMID 19584320, 21205641]; PRKAG2 [HPRD, PhosphoSite, SIGNOR, phosphoELM; PMID 19584320, 21205641]; PRKAG1 [HPRD, PhosphoSite, SIGNOR, phosphoELM; PMID 19584320, 21205641]; PRKAG3 [HPRD, PhosphoSite, SIGNOR, phosphoELM; PMID 19584320, 21205641]; PRKAA1 [HPRD, PhosphoSite, SIGNOR, phosphoELM; PMID 19584320, 21205641]; PRKAB1 [HPRD, PhosphoSite, SIGNOR, phosphoELM; PMID 19584320, 21205641]; PRKAB2 [HPRD, PhosphoSite, SIGNOR, phosphoELM; PMID 19584320, 21205641]
Phosphorylation at Ser758 by MTOR [HPRD, PhosphoSite, REACH, RLIMS-P, SIGNOR, Sparser; PMID 21258367, 21383122, 21841070, 22770472, 22935535, 23136410, 24119841, 24343269, 24358342, 24389528, 24998849, 25026281, 25679763, 25759175, 26118643, 26417067, 26447757, 26589724, 26734992, 26750638, 26844203, 26869683, 26887051, 26906453, 27015562, 27246695, 27259258, 27314664, 27325266, 27334615, 27387347, 27541856, 27617292, 27629080, 27681874, 27731364, 27768524, 27935582, 28146421, 28366635, 28389629, 28464882, 28518135, 28674405, 28706950, 28778992, 28860574, 28987875, 29057166, 29066806, 29381763, 29507183, 29540819, 29631635, 29686608, 29722336, 29752434, 29787772, 29849901, 30093610, 30127742, 30174616, 30311561, 30316042, 30327467, 30349462, 30571927, 30724690, 30729040, 30961637, 31409756, 31438969, 31451213, 31554253, 31691510, 31752345, 31797978, 31835918, 31877367, 31983731, 32093570, 32108411, 32296308, 32326050, 32411003, 32656262, 32681102, 32780724, 32792864, 33020404, 33066678, 33324654, 33717651, 33742137, 33966040, 34238932]
Ubiquitination at Lys933 by NEDD4L [SIGNOR; PMID 27932573]
Binding partners, no direction known: C9orf72 [IntAct, KEGG; PMID 27334615]; G3BP1 [SPIKE; PMID 20562859]; MAP1LC3A [ELM, HINT; PMID 31053714, 24290141, 28253953]; MAP1LC3B [ELM, HINT, IntAct; PMID 31053714, 20562859, 24290141, 28253953]; MAP1LC3C [ELM, HINT, IntAct; PMID 31053714, 20562859, 24290141, 28253953]; USP10 [SPIKE; PMID 20562859]

Intercellular roles and location: intracellular, receptor, transmembrane
SIGNOR pathways: MTOR Signaling